Nitrotoluene degradation (pathway)

ModelSEED model template for Gram-positive bacteria, version 7. Each reaction is followed by the functional roles that bring it into a model.

2 NADPH + 2 H+ + Trinitrotoluene <=> H2O + 2 NADP + 4-Hydroxylamino-2,6-dinitrotoluene (rxn07804; gapfilling)
2 NADPH + 2 H+ + 4-Hydroxylamino-2,6-dinitrotoluene <=> H2O + 2 NADP + 2,4-Dihydroxylamino-6-nitrotoluene (rxn07805; conditional)
NADPH + H+ + 2,4-Dihydroxylamino-6-nitrotoluene <=> H2O + NADP + 4-Amino-2-hydroxylamino-6-nitrotoluene (rxn07806; conditional)
2 NADH + 2 H+ + Trinitrotoluene <=> H2O + 2 NAD + 4-Hydroxylamino-2,6-dinitrotoluene (rxn07807; gapfilling)
NADH + H+ + 4-Hydroxylamino-2,6-dinitrotoluene <=> H2O + NAD + 4-Amino-2,6-dinitrotoluene (rxn07808; conditional)
3 NADH + 3 H+ + 4-Amino-2,6-dinitrotoluene <=> 2 H2O + 3 NAD + 2,4-Diamino-6-nitrotoluene (rxn07836; conditional)
Acetyl-CoA + 2,4-Diamino-6-nitrotoluene => CoA + 4-Acetamido-2-amino-6-nitrotoluene (rxn07826; conditional)
2 NADH + 2 H+ + Trinitrotoluene <=> H2O + 2 NAD + 2-Hydroxylamino-4,6-dinitrotoluene (rxn07832; gapfilling)
NADH + H+ + 2-Hydroxylamino-4,6-dinitrotoluene <=> H2O + NAD + 2-Amino-4,6-dinitrotoluene (rxn07833; conditional)
3 NADH + 3 H+ + 2-Amino-4,6-dinitrotoluene <=> 2 H2O + 3 NAD + 2,6-Diamino-4-nitrotoluene (rxn07834; conditional)
NADPH + H+ + 4-Hydroxylamino-2,6-dinitrotoluene <=> H2O + NADP + 4-Amino-2,6-dinitrotoluene (rxn07809; conditional)
2 NADH + 2 H+ + 4-Amino-2,6-dinitrotoluene <=> H2O + 2 NAD + 4-Amino-2-hydroxylamino-6-nitrotoluene (rxn07837; conditional)
3 NADH + 3 H+ + 2-Amino-4,6-dinitrotoluene <=> 2 H2O + 3 NAD + 2,4-Diamino-6-nitrotoluene (rxn07835; conditional)
2,4-Dihydroxylamino-6-nitrotoluene <=> 4-Amino-6-hydroxylamino-3-methyl-2-nitrophenol (rxn07838; gapfilling)
O2 + 4 4-Hydroxylamino-2,6-dinitrotoluene => 4 H2O + 2 2,2',6,6'-Tetranitro-4,4'-azoxytoluene (rxn11690; gapfilling)
O2 + 2 4-Hydroxylamino-2,6-dinitrotoluene + 2 2-Hydroxylamino-4,6-dinitrotoluene => 4 H2O + 2 2,4',6,6'-Tetranitro-2',4-azoxytoluene (rxn11691; gapfilling)
O2 + 4 2-Hydroxylamino-4,6-dinitrotoluene => 4 H2O + 2 4,4',6,6'-Tetranitro-2,2'-azoxytoluene (rxn11692; gapfilling)